GINsim logical model, repository GuptaShan/Dynamic-BNM-Drug-Resistance: defaultID


Species
- DNA_Damage: levels 0-1. DNA_Damage is an input node marked with an auto-regulation.
- ATM: levels 0-1
- p38MAPK: levels 0-1
- Mdm2: levels 0-1
- p53: levels 0-1
- p53_A: levels 0-1
- p53_K: levels 0-1
- p53_INP1: levels 0-1
- MALAT1: levels 0-1
- miR145: levels 0-1
- Myc: levels 0-1
- Sp1: levels 0-1
- BMI1: levels 0-1
- KLF4: levels 0-1
- p21: levels 0-1
- Wip1: levels 0-1
- Cdc25A: levels 0-1
- cdk46_CycD: levels 0-1
- cdk2_CycE: levels 0-1
- RB: levels 0-1
- E2F1: levels 0-1
- Sirt_1: levels 0-1
- HDAC1: levels 0-1
- PUMA: levels 0-1
- BCL2: levels 0-1
- BAX: levels 0-1
- Caspase3: levels 0-1
- Senescence: levels 0-1
- Apoptosis: levels 0-1
- Drug_Resistance: levels 0-1
- Proliferation: levels 0-1

Logical rules
- DNA_Damage: level 1 if active inputs are exactly {DNA_Damage}; otherwise 0
   inputs: DNA_Damage (activates)
- ATM: level 1 if active inputs are exactly {DNA_Damage}; level 1 if active inputs are exactly {DNA_Damage, HDAC1}; level 1 if active inputs are exactly {DNA_Damage, E2F1}; level 1 if active inputs are exactly {DNA_Damage, E2F1, HDAC1}; level 1 if active inputs are exactly {DNA_Damage, Wip1}; level 1 if active inputs are exactly {DNA_Damage, Wip1, HDAC1}; level 1 if active inputs are exactly {DNA_Damage, Wip1, E2F1}; level 1 if active inputs are exactly {DNA_Damage, Wip1, E2F1, HDAC1}; level 1 if active inputs are exactly {DNA_Damage, BMI1}; level 1 if active inputs are exactly {DNA_Damage, BMI1, HDAC1}; level 1 if active inputs are exactly {DNA_Damage, BMI1, E2F1}; level 1 if active inputs are exactly {DNA_Damage, BMI1, E2F1, HDAC1}; level 1 if active inputs are exactly {DNA_Damage, BMI1, Wip1}; level 1 if active inputs are exactly {DNA_Damage, BMI1, Wip1, E2F1}; level 1 if active inputs are exactly {DNA_Damage, BMI1, Wip1, E2F1, HDAC1}; otherwise 0
   inputs: DNA_Damage (activates), BMI1 (inhibits), Wip1 (inhibits), E2F1 (activates), HDAC1 (inhibits)
- p38MAPK: level 1 if active inputs are exactly {ATM}; otherwise 0
   inputs: ATM (activates), Wip1 (inhibits)
- Mdm2: level 1 if active inputs are exactly {}; level 1 if active inputs are exactly {p53}; level 1 if active inputs are exactly {p53, Wip1}; otherwise 0
   inputs: ATM (inhibits), p53 (activates), miR145 (inhibits), Wip1 (inhibits)
- p53: level 1 if active inputs are exactly {p38MAPK}; level 1 if active inputs are exactly {p38MAPK, KLF4}; level 1 if active inputs are exactly {ATM}; level 1 if active inputs are exactly {ATM, HDAC1}; level 1 if active inputs are exactly {ATM, MALAT1}; level 1 if active inputs are exactly {ATM, MALAT1, HDAC1}; level 1 if active inputs are exactly {ATM, Mdm2}; level 1 if active inputs are exactly {ATM, Mdm2, HDAC1}; level 1 if active inputs are exactly {ATM, Mdm2, MALAT1}; level 1 if active inputs are exactly {ATM, Mdm2, MALAT1, HDAC1}; level 1 if active inputs are exactly {ATM, p38MAPK}; level 1 if active inputs are exactly {ATM, p38MAPK, HDAC1}; level 1 if active inputs are exactly {ATM, p38MAPK, KLF4}; level 1 if active inputs are exactly {ATM, p38MAPK, MALAT1}; level 1 if active inputs are exactly {ATM, p38MAPK, MALAT1, HDAC1}; level 1 if active inputs are exactly {ATM, p38MAPK, Mdm2}; level 1 if active inputs are exactly {ATM, p38MAPK, Mdm2, HDAC1}; level 1 if active inputs are exactly {ATM, p38MAPK, Mdm2, MALAT1}; level 1 if active inputs are exactly {ATM, p38MAPK, Mdm2, MALAT1, HDAC1}; otherwise 0
   inputs: ATM (activates), p38MAPK (activates), Mdm2 (inhibits), MALAT1 (inhibits), KLF4 (inhibits), HDAC1 (inhibits)
- p53_A: level 1 if active inputs are exactly {}; level 1 if active inputs are exactly {p53}; level 1 if active inputs are exactly {p53, p53_INP1}; otherwise 0
   inputs: p53 (activates), p53_K (inhibits), p53_INP1 (inhibits), Sirt_1 (inhibits)
- p53_K: level 1 if active inputs are exactly {p53}; level 1 if active inputs are exactly {p53, Sirt_1}; level 1 if active inputs are exactly {p53, Wip1}; otherwise 0
   inputs: p53 (activates), p53_A (inhibits), Wip1 (inhibits), Sirt_1 (inhibits)
- p53_INP1: level 1 if active inputs are exactly {p53_K}; level 1 if active inputs are exactly {p53_A}; level 1 if active inputs are exactly {p53_A, p53_K}; otherwise 0
   inputs: p53_A (activates), p53_K (activates)
- MALAT1: level 1 if active inputs are exactly {Sp1}; otherwise 0
   inputs: Sp1 (activates)
- miR145: level 1 if active inputs are exactly {p53}; otherwise 0
   inputs: p53 (activates), MALAT1 (inhibits), BMI1 (inhibits)
- Myc: level 1 if active inputs are exactly {}; level 1 if active inputs are exactly {E2F1}; level 1 if active inputs are exactly {p21}; level 1 if active inputs are exactly {p21, E2F1}; level 1 if active inputs are exactly {p38MAPK}; level 1 if active inputs are exactly {p38MAPK, E2F1}; level 1 if active inputs are exactly {p38MAPK, p21, E2F1}; otherwise 0
   inputs: p38MAPK (inhibits), miR145 (inhibits), p21 (inhibits), RB (inhibits), E2F1 (activates)
- Sp1: level 1 if active inputs are exactly {}; level 1 if active inputs are exactly {BMI1}; level 1 if active inputs are exactly {Myc}; level 1 if active inputs are exactly {Myc, BMI1}; level 1 if active inputs are exactly {miR145, Myc, BMI1}; otherwise 0
   inputs: miR145 (inhibits), Myc (activates), BMI1 (activates)
- BMI1: level 1 if active inputs are exactly {E2F1}; level 1 if active inputs are exactly {Myc}; level 1 if active inputs are exactly {Myc, E2F1}; otherwise 0
   inputs: Myc (activates), E2F1 (activates)
- KLF4: level 1 if active inputs are exactly {}; level 1 if active inputs are exactly {HDAC1}; level 1 if active inputs are exactly {E2F1}; level 1 if active inputs are exactly {E2F1, HDAC1}; level 1 if active inputs are exactly {p53}; level 1 if active inputs are exactly {p53, HDAC1}; level 1 if active inputs are exactly {p53, E2F1}; level 1 if active inputs are exactly {p53, E2F1, HDAC1}; level 1 if active inputs are exactly {p53, miR145, E2F1}; otherwise 0
   inputs: p53 (activates), miR145 (inhibits), E2F1 (activates), HDAC1 (inhibits)
- p21: level 1 if active inputs are exactly {p53_A}; level 1 if active inputs are exactly {p53_A, Caspase3}; level 1 if active inputs are exactly {p53_A, HDAC1}; level 1 if active inputs are exactly {p53_A, HDAC1, Caspase3}; level 1 if active inputs are exactly {p53_A, BMI1}; level 1 if active inputs are exactly {p53_A, BMI1, Caspase3}; level 1 if active inputs are exactly {p53_A, BMI1, HDAC1}; level 1 if active inputs are exactly {p53_A, BMI1, HDAC1, Caspase3}; level 1 if active inputs are exactly {p53_A, Myc}; level 1 if active inputs are exactly {p53_A, Myc, Caspase3}; level 1 if active inputs are exactly {p53_A, Myc, HDAC1}; level 1 if active inputs are exactly {p53_A, Myc, HDAC1, Caspase3}; level 1 if active inputs are exactly {p53_A, Myc, BMI1}; level 1 if active inputs are exactly {p53_A, Myc, BMI1, Caspase3}; level 1 if active inputs are exactly {p53_A, Myc, BMI1, HDAC1}; level 1 if active inputs are exactly {p53_A, Myc, BMI1, HDAC1, Caspase3}; level 1 if active inputs are exactly {p38MAPK}; level 1 if active inputs are exactly {p38MAPK, p53_A}; level 1 if active inputs are exactly {p38MAPK, p53_A, Caspase3}; level 1 if active inputs are exactly {p38MAPK, p53_A, HDAC1}; level 1 if active inputs are exactly {p38MAPK, p53_A, HDAC1, Caspase3}; level 1 if active inputs are exactly {p38MAPK, p53_A, BMI1}; level 1 if active inputs are exactly {p38MAPK, p53_A, BMI1, Caspase3}; level 1 if active inputs are exactly {p38MAPK, p53_A, BMI1, HDAC1}; level 1 if active inputs are exactly {p38MAPK, p53_A, BMI1, HDAC1, Caspase3}; level 1 if active inputs are exactly {p38MAPK, p53_A, Myc}; level 1 if active inputs are exactly {p38MAPK, p53_A, Myc, Caspase3}; level 1 if active inputs are exactly {p38MAPK, p53_A, Myc, HDAC1}; level 1 if active inputs are exactly {p38MAPK, p53_A, Myc, HDAC1, Caspase3}; level 1 if active inputs are exactly {p38MAPK, p53_A, Myc, BMI1}; level 1 if active inputs are exactly {p38MAPK, p53_A, Myc, BMI1, Caspase3}; level 1 if active inputs are exactly {p38MAPK, p53_A, Myc, BMI1, HDAC1}; level 1 if active inputs are exactly {p38MAPK, p53_A, Myc, BMI1, HDAC1, Caspase3}; otherwise 0
   inputs: p38MAPK (activates), p53_A (activates), Myc (inhibits), BMI1 (inhibits), HDAC1 (inhibits), Caspase3 (inhibits)
- Wip1: level 1 if active inputs are exactly {p53_A}; otherwise 0
   inputs: p53_A (activates), miR145 (inhibits)
- Cdc25A: level 1 if active inputs are exactly {}; otherwise 0
   inputs: ATM (inhibits), p38MAPK (inhibits)
- cdk46_CycD: level 1 if active inputs are exactly {Cdc25A}; otherwise 0
   inputs: miR145 (inhibits), p21 (inhibits), Cdc25A (activates)
- cdk2_CycE: level 1 if active inputs are exactly {Cdc25A, E2F1}; otherwise 0
   inputs: p21 (inhibits), Cdc25A (activates), E2F1 (activates)
- RB: level 1 if active inputs are exactly {}; otherwise 0
   inputs: cdk46_CycD (inhibits), cdk2_CycE (inhibits)
- E2F1: level 1 if active inputs are exactly {}; level 1 if active inputs are exactly {Cdc25A}; level 1 if active inputs are exactly {Myc}; level 1 if active inputs are exactly {Myc, Sirt_1}; level 1 if active inputs are exactly {Myc, RB}; level 1 if active inputs are exactly {Myc, RB, Sirt_1}; level 1 if active inputs are exactly {Myc, Cdc25A}; level 1 if active inputs are exactly {Myc, Cdc25A, Sirt_1}; level 1 if active inputs are exactly {Myc, Cdc25A, RB}; level 1 if active inputs are exactly {Myc, Cdc25A, RB, Sirt_1}; level 1 if active inputs are exactly {MALAT1}; level 1 if active inputs are exactly {MALAT1, Sirt_1}; level 1 if active inputs are exactly {MALAT1, RB}; level 1 if active inputs are exactly {MALAT1, RB, Sirt_1}; level 1 if active inputs are exactly {MALAT1, Cdc25A}; level 1 if active inputs are exactly {MALAT1, Cdc25A, Sirt_1}; level 1 if active inputs are exactly {MALAT1, Cdc25A, RB}; level 1 if active inputs are exactly {MALAT1, Cdc25A, RB, Sirt_1}; level 1 if active inputs are exactly {MALAT1, Myc}; level 1 if active inputs are exactly {MALAT1, Myc, Sirt_1}; level 1 if active inputs are exactly {MALAT1, Myc, RB}; level 1 if active inputs are exactly {MALAT1, Myc, RB, Sirt_1}; level 1 if active inputs are exactly {MALAT1, Myc, Cdc25A}; level 1 if active inputs are exactly {MALAT1, Myc, Cdc25A, Sirt_1}; level 1 if active inputs are exactly {MALAT1, Myc, Cdc25A, RB}; level 1 if active inputs are exactly {MALAT1, Myc, Cdc25A, RB, Sirt_1}; level 1 if active inputs are exactly {ATM}; level 1 if active inputs are exactly {ATM, Cdc25A}; level 1 if active inputs are exactly {ATM, Cdc25A, Sirt_1}; level 1 if active inputs are exactly {ATM, Myc}; level 1 if active inputs are exactly {ATM, Myc, Sirt_1}; level 1 if active inputs are exactly {ATM, Myc, RB}; level 1 if active inputs are exactly {ATM, Myc, RB, Sirt_1}; level 1 if active inputs are exactly {ATM, Myc, Cdc25A}; level 1 if active inputs are exactly {ATM, Myc, Cdc25A, Sirt_1}; level 1 if active inputs are exactly {ATM, Myc, Cdc25A, RB}; level 1 if active inputs are exactly {ATM, Myc, Cdc25A, RB, Sirt_1}; level 1 if active inputs are exactly {ATM, MALAT1}; level 1 if active inputs are exactly {ATM, MALAT1, Sirt_1}; level 1 if active inputs are exactly {ATM, MALAT1, RB}; level 1 if active inputs are exactly {ATM, MALAT1, RB, Sirt_1}; level 1 if active inputs are exactly {ATM, MALAT1, Cdc25A}; level 1 if active inputs are exactly {ATM, MALAT1, Cdc25A, Sirt_1}; level 1 if active inputs are exactly {ATM, MALAT1, Cdc25A, RB}; level 1 if active inputs are exactly {ATM, MALAT1, Cdc25A, RB, Sirt_1}; level 1 if active inputs are exactly {ATM, MALAT1, Myc}; level 1 if active inputs are exactly {ATM, MALAT1, Myc, Sirt_1}; level 1 if active inputs are exactly {ATM, MALAT1, Myc, RB}; level 1 if active inputs are exactly {ATM, MALAT1, Myc, RB, Sirt_1}; level 1 if active inputs are exactly {ATM, MALAT1, Myc, Cdc25A}; level 1 if active inputs are exactly {ATM, MALAT1, Myc, Cdc25A, Sirt_1}; level 1 if active inputs are exactly {ATM, MALAT1, Myc, Cdc25A, RB}; level 1 if active inputs are exactly {ATM, MALAT1, Myc, Cdc25A, RB, Sirt_1}; otherwise 0
   inputs: ATM (activates), MALAT1 (activates), Myc (activates), Cdc25A (activates), RB (inhibits), Sirt_1 (inhibits)
- Sirt_1: level 1 if active inputs are exactly {E2F1}; otherwise 0
   inputs: miR145 (inhibits), E2F1 (activates), HDAC1 (inhibits)
- HDAC1: level 1 if active inputs are exactly {}; otherwise 0
   inputs: DNA_Damage (inhibits), Sirt_1 (inhibits)
- PUMA: level 1 if active inputs are exactly {p53_K}; otherwise 0
   inputs: p53_K (activates)
- BCL2: level 1 if active inputs are exactly {}; otherwise 0
   inputs: miR145 (inhibits), PUMA (inhibits)
- BAX: level 1 if active inputs are exactly {p53_K}; level 1 if active inputs are exactly {p53_K, BCL2}; level 1 if active inputs are exactly {p53_K, KLF4}; otherwise 0
   inputs: p53_K (activates), KLF4 (inhibits), BCL2 (inhibits)
- Caspase3: level 1 if active inputs are exactly {BAX}; level 1 if active inputs are exactly {BCL2, BAX}; level 1 if active inputs are exactly {p21, BAX}; otherwise 0
   inputs: p21 (inhibits), BCL2 (inhibits), BAX (activates)
- Senescence: level 1 if active inputs are exactly {p53_A, p21}; otherwise 0
   inputs: p53_A (activates), Myc (inhibits), p21 (activates)
- Apoptosis: level 1 if active inputs are exactly {Caspase3}; otherwise 0
   inputs: Caspase3 (activates)
- Drug_Resistance: level 1 if active inputs are exactly {MALAT1, RB}; otherwise 0
   inputs: MALAT1 (activates), RB (activates)
- Proliferation: level 1 if active inputs are exactly {cdk2_CycE}; otherwise 0
   inputs: p53 (inhibits), cdk2_CycE (activates)